Reaction: ADP + myo-Inositol hexakisphosphate <-> ATP + 1D-myo-Inositol 1,3,4,5,6-pentakisphosphate (SABIO-RK)

Homo sapiens: inositol-pentakisphosphate 2-kinase (EC 2.7.1.158).
  - ATP + 1D-myo-Inositol 1,3,4,5,6-pentakisphosphate => ADP + myo-Inositol hexakisphosphate; rate law Michaelis-Menten; recombinant; pH 7, 37 °C; Km(ATP) 2.1e-05 M, concentration(1D-myo-Inositol 1,3,4,5,6-pentakisphosphate) 1e-05 M, concentration(unknown compound) 0.0018 mg/ml, Vmax 5.167e-07 mol s^-1 g^-1, concentration(ATP) 5e-06 to 0.0002 M
Homo sapiens: inositol-pentakisphosphate 2-kinase (EC 2.7.1.158), IPPK (Q9H8X2). Source: The synthesis of inositol hexakisphosphate. Characterization of human inositol 1,3,4,5,6-pentakisphosphate 2-kinase (PMID 12084730).
  - ATP + 1D-myo-Inositol 1,3,4,5,6-pentakisphosphate => ADP + myo-Inositol hexakisphosphate; rate law Michaelis-Menten; recombinant; pH 7, 37 °C; concentration(ATP) 0.0005 M, Vmax 5.167e-07 mol s^-1 g^-1, concentration(unknown compound) 0.0018 mg/ml, Km(1D-myo-Inositol 1,3,4,5,6-pentakisphosphate) 4.3e-07 M, concentration(1D-myo-Inositol 1,3,4,5,6-pentakisphosphate) 2.5e-07 to 4e-06 M